Possible Homo sapiens genes, matched automatically to the figure's text: NTRK2, TNF, NLRP3

Caption: miR-29b-3p aggravates neuroinflammation through NTRK2/PI3K/NLRP3 pathway in MMD. When stimulated by external adverse factors, miR-29b-3p may target NTRK2, thereby reducing its expression and affecting endothelial cell proliferation and inflammation through the PI3K/NLRP3 signaling pathway, ultimately affecting the occurrence of MMD
Paper: MicroRNA-29b-3p promotes endothelial cell inflammation via NTRK2/PI3K/NLRP3 pathway in Moyamoya disease. Liangzhe Wei, et al. Eur J Med Res. 2026;31(NA). PMC12772102, F7
Pathway figure: miR-29b-3p aggravates neuroinflammation through NTRK2/PI3K/NLRP3 pathway in MMD
